Organism: Mus musculus
Source: CORUM
Purification: anti bait coimmunoprecipitation
Reference: PMID 12629547

Subunits (3):
- Llgl1 (LLGL1 scribble cell polarity complex component): Lethal
- Pard6a (par-6 family cell polarity regulator alpha): Partitioning defective 6 homolog alpha
- Prkci (protein kinase C, iota): Protein kinase C iota type

Complex: mPar6c-Mlgl-aPKC complex
The data suggest that the phosphorylation of Mlgl by aPKC is important for appropriate cell polarization in the wounding assay. The authors propose that an interaction between Mlgl, mPar-6C and aPKC, and the consequent phosphorylation of Mlgl, may regulate Mlgl in a polarized fashion such that it can exert localized effects on protein trafficking and secretion.
Functions: anisotropic cell growth; axis specification; epithelial cell differentiation; morphogenesis of an epithelium
